MpaG, O-methyltransferase (MITE MITE0000011; uniprot F1DBB3, genpept ADY00134.1)

Organism: Penicillium brevicompactum
Cluster: mycophenolic acid (MIBiG BGC0000104)
Cofactors: SAM

Reaction 1: methylation. Catalyzes the O-methylation of demethylmycophenolic acid into mycophenolic acid
  C/C(=C\Cc1c(O)c(C)c2c(c1O)C(=O)OC2)CCC(=O)O => COc1c(C)c2c(c(O)c1C/C=C(\C)CCC(=O)O)C(=O)OC2
  reaction SMARTS: [#6:21]\[#6:16](-[#6:17]-[#6:18]-[#6:19](-[#8:20])=[O:22])=[#6:15]/[#6:12]-[c:2]1[c:1](-[#8:11])[c:6]2-[#6:7](=[O:10])-[#8:9]-[#6:8]-[c:5]2[c:4](-[#6:13])[c:3]1-[#8:14]>>[#6]-[#8:14]-[c:3]1[c:4](-[#6:13])[c:5]2-[#6:8]-[#8:9]-[#6:7](=[O:10])-[c:6]2[c:1](-[#8:11])[c:2]1-[#6:12]\[#6:15]=[#6:16](/[#6:21])-[#6:17]-[#6:18]-[#6:19](-[#8:20])=[O:22]
  Rhea 81843
  evidence: Heterologous expression; doi:10.1002/cbic.201402600

References: doi:10.1128/AEM.03015-10